Relations of Homo sapiens FAP in Comparative Toxicogenomics Database, through Pathway Commons
This database curates links between chemicals and genes. Its gene-to-gene pairs are inferred by rule, often only because both genes are linked to the same chemical, so the cited papers may not show a direct effect.

FAP changes the state of FGF21.
FAP has its expression controlled by INS [PMID 28628672]; TGFB1 [PMID 30165855].
FAP is affected by 17beta-estradiol [PMID 30165855]; 2-palmitoylglycerol [PMID 37199045]; 3-isobutyl-1-methyl-7H-xanthine [PMID 28628672]; 4,4'-sulfonyldiphenol [PMID 28628672, 34186270]; Arsenic Trioxide [PMID 25258189]; Bisphenol B [PMID 34186270]; CGP 52608 [PMID 28238834]; S-(1,2-dichlorovinyl)-L-cysteine [PMID 35811015]; Serine Proteinase Inhibitors [PMID 26797127]; aflatoxin B1 [PMID 27153756]; benzo[a]pyrene [PMID 27901495]; bisphenol A [PMID 28628672, 31601247, 34186270]; bisphenol F [PMID 34186270]; calcitriol [PMID 26485663]; cisplatin [PMID 30871063]; dexamethasone [PMID 28628672]; fulvestrant [PMID 31601247]; indometacin [PMID 28628672]; lipopolysaccharide [PMID 35811015]; permethrin [PMID 37047231]; potassium chromate [PMID 22714537]; raloxifene hydrochloride [PMID 14699072]; silicon dioxide [PMID 23806026]; sodium arsenite [PMID 22714537]; tamoxifen [PMID 14699072].
FAP is affected by valproic acid [PMID 29154799].
FAP is in a complex with RORA.